Organism: Homo sapiens

Regulation collected from pathway and interaction resources:
1. Binding partners, no direction known: RRS1 [HINT, IntAct; PMID 33961781, 37410842, 37491604, 30021884]

Intercellular roles and location: intracellular

Target: RPF2
Identifier: Q9H7B2
Protein name: Ribosome production factor 2 homolog